MNXR171569: reaction in the MetaNetX namespace

Reaction: a 5'-end (5'-triphosphoguanosine)-adenosine in mRNA (MNXM1091130) + S-adenosyl-L-methionine (MNXM1363767) = a 5'-end (N(7)-methyl 5'-triphosphoguanosine)-adenosine in mRNA (MNXM1091132) + S-adenosyl-L-homocysteine (MNXM1102167)
Not balanced or not checked.
Compounds:
- a 5'-end (5'-triphosphoguanosine)-adenosine in mRNA (MNXM1091130; rheaG:15680)
- S-adenosyl-L-methionine (MNXM1363767; chebi:59789), C15H23N6O5S, charge 1, SMILES C[S+](CC[C@H]([NH3+])C(=O)[O-])C[C@H]1O[C@@H](N2C=NC3=C2N=CN=C3N)[C@H](O)[C@@H]1O
- a 5'-end (N(7)-methyl 5'-triphosphoguanosine)-adenosine in mRNA (MNXM1091132; rheaG:15682)
- S-adenosyl-L-homocysteine (MNXM1102167; chebi:57856), C14H20N6O5S, charge 0, SMILES NC1=NC=NC2=C1N=CN2[C@@H]1O[C@H](CSCC[C@H]([NH3+])C(=O)[O-])[C@@H](O)[C@H]1O

The same reaction in each source database:
- Rhea 60852: a 5'-end (5'-triphosphoguanosine)-adenosine in mRNA + S-adenosyl-L-methionine = a 5'-end (N(7)-methyl 5'-triphosphoguanosine)-adenosine in mRNA + S-adenosyl-L-homocysteine
